Pathway: D-alanine degradation
Organism: Enterobacter sp. (strain 638)

Class: Amino-acid degradation

Sub-pathway: NH(3) and pyruvate from D-alanine
Step 1 of 1: D-amino acid dehydrogenase, gene dadA (Ent638_2363), UniProt A4WBF2, EC 1.4.99.-
  a D-alpha-amino acid + A + H2O = a 2-oxocarboxylate + AH2 + NH4(+) [RHEA:18125]
  Cofactors: FAD
